Regulon: HutC regulon
Species: Pseudomonas putida KT2440
Database: RegPrecise 3
Biological process: Histidine utilization
Effector: cis-Urocanic acid
Regulator family: GntR/Others
Regulator locus tag: PP5035
Regulog: HutC - Pseudomonadaceae
Regulator type: Transcription factor
Regulation mode: repressor
Size: 8 genes in 3 operons
Method: comparative genomics reconstruction; positions are relative to the first gene's start codon

Regulated operons:
Operon hutC-hutD
  Site: TAACTTGTATATACATATAC at -88 (score 5.5)
  hutC (PP5035): Histidine utilization repressor, GntR family
  hutD (PP5034): Conserved hypothetical protein related to histidine degradation
Operon hutF
  Site: GTATATGTATATACAAGTTA at -40 (score 5.4)
  hutF (PP5036): Formiminoglutamic iminohydrolase (EC 3.5.3.13)
Operon hutU-hutH-hisT-hutI-hutG
  Site: ATGCTTGTACATACAAGTAA at -82 (score 6.5)
  hutU (PP5033): Urocanate hydratase (EC 4.2.1.49)
  hutH (PP5032): Histidine ammonia-lyase (EC 4.3.1.3)
  hisT (PP5031): Histidine transport protein (permease)
  hutI (PP5030): Imidazolonepropionase (EC 3.5.2.7)
  hutG (PP5029): N-formylglutamate deformylase (EC 3.5.1.68)
